TPP regulon
Mycobacterium abscessus ATCC 19977, RegPrecise 3

Biological process: Thiamine biosynthesis
Effector: Thiamine pyrophosphate
Regulator family: RF00059
Regulog: TPP - Mycobacteriaceae
Regulator type: RNA regulatory element
Size: 5 genes in 2 operons
Method: comparative genomics reconstruction; positions are relative to the first gene's start codon

Regulated operons:
Operon thiO-thiS-thiG
  Element: GTGTAAGTAACGCGG... at -113 (score 55.1)
  thiO (MAB_4218c): Glycine oxidase ThiO (EC 1.4.3.19)
  thiS (MAB_4217c): Sulfur carrier protein ThiS
  thiG (MAB_4216c): Thiazole biosynthesis protein ThiG
Operon thiC-thiD
  Element: CCCACAAACACGGGA... at -103 (score 55.7)
  thiC (MAB_4196): Thiamin biosynthesis protein ThiC
  thiD (MAB_4197): Phosphomethylpyrimidine kinase (EC 2.7.4.7)
